MNXR122113: all-trans phytofluene desaturase

Reaction: all-trans-phytofluene + Acceptor = a reduced two electron carrier + all-trans-zeta-carotene
Not balanced or not checked.
EC numbers: 1.3.99.-

The same reaction in each source database:
- MetaCyc RXN-8024: all-trans phytofluene + an oxidized electron carrier => all-trans-zeta-carotene + a reduced two electron carrier
- ModelSEED rxn24572 (all-trans phytofluene desaturase; RXN-8024.c): Phytofluene + Acceptor = zeta-Carotene + Donor-H2
